SynGO synapse annotation of Igsf21
Organism: Mus musculus
Type: Gene Ontology causal activity model
Rationale: Figure 2-3: IgSF21 is a postsynaptic protein that interacts specifically with neurexin2α (gene NRXN2) and not any of the other neurexin isoforms. Figure 7: IgSF21 knockout reduces (but does not abolish) synaptic transmission. Authors propose that IgSF21 modulates synaptic transmission through trans-synaptic signaling via neurexin2α.. Experimental description: Result section, Figure 7 legend: "Inhibitory synaptic transmission is reduced in Igsf21 -/- mice" M&M: " Igsf21 -/- mice were bred into the C57BL/6 background. Genotyping of Igsf21 -/-mice was performed using the following two primers: P1 (5'-TCA GAC AAT GGT CCC TAT GAG-3') and P2 (5'-CTC ATG GCA CTT GCT CCT TG-3')."
Gene products: Igsf21

Annotated activities:
1. activity of Igsf21 [PMID 28864826]
   part of: trans-synaptic signaling, modulating synaptic transmission (occurs in hippocampal formation) [PMID 28864826]